alpha-Linolenic acid, C18:3, n-3 (cpd30350) in ModelSEED biochemistry

Formed in:
- H2O + alpha-Linolenoyl-CoA <=> CoA + H+ + alpha-Linolenic acid, C18:3, n-3 (rxn34623)
Consumed in:
- ATP + CoA + alpha-Linolenic acid, C18:3, n-3 <=> PPi + AMP + alpha-Linolenoyl-CoA (rxn34754)